Possible Homo sapiens genes, matched automatically to the figure's text: AKT3, AKT1, PPP3CA, PPP3CB, MAPK9, MAPK10, DIABLO, MAPK8, XIAP, AKT2, APAF1, PPP3CC, PPP3R1, PPP3R2, BCL2L1

Caption: Schematic diagram depicting the potential steps leading to caspase-3 activation in CNS trauma. Several injury-induced extracellular apoptotic stimuli most likely exist and the mechanisms by which these extracellular signals are transduced to the intracellular pathway are only beginning to emerge. However, there are several lines of evidence supporting the release of pro-apoptotic molecules from the mitochondria as important steps in activation of the caspase-3 apoptotic. Other pro-apoptotic factors that are released by the mitochondria, but do not involve caspase-3 activation include endonuclease G and AIF (not shown). Given our current understanding of the intracellular signaling events, there are a number of points in the apoptotic cascade that can be targeted. For example, the overexpression of anti-apoptotic molecules including Bcl-XL,1 Akt,2 and XIAP3 to the injured spinal cord may limit ongoing apoptosis by reducing cytochrome c release (Bcl-XL and Akt), the activation of calcineurin and the JNK stress-induced pathway (Akt), or caspase activation via Smac/DIABLO (XIAP). In addition, the identification of small, cell-permeable synthetic molecules that inhibit the actions or activation of caspase-34 may prove advantageous over existing tri- and tetrapeptide-based competitive inhibitors. Such strategies will be critical for understanding the contribution of apoptotic cell death to the functional deficits observed in SCI, and hopefully allow for development of therapeutic approaches targeting this cell death process.
Paper: Neuroprotection and Acute Spinal Cord Injury: A Reappraisal. Edward D. Hall, et al. NeuroRx. 2004 Jan;1(1):80-100. PMC534914, F4
Pathway figure: Schematic diagram depicting the potential steps leading to caspase-3 activation in CNS trauma
